Functional roles, each with the reactions it catalyses.

Glycerol uptake facilitator protein
  Glycerol [inside] <=> Glycerol [outside] (rxn05581)

The SEED subsystem above is Osmoregulation.
Class: Stress Response > Osmotic stress